Pathway figure: Metabolic representation of mevalonate isoprenoid pathway for biofuel production
Paper: Recent progress in synthetic biology for microbial production of C3–C10 alcohols. Edna N. Lamsen, et al. Front Microbiol. 2012;3:196. PMC3370425, F3
Possible Homo sapiens genes, matched automatically to the figure's text: PAFAH1B1

Caption: Metabolic representation of mevalonate isoprenoid pathway for biofuel production. AtoB, acetyl-CoA thiolase; HGMS, HMG-CoA synthase; tHGMR, truncated HMG-CoA reductase; ERG12, mevalonate kinase; ERG8, phosphomevalonate kinase; IPP, isopentenyl diphosphate; Idi, IPP isomerase; DMAP, dimethylallyl diphosphate; NudF, ADP-ribose pyrophosphatase.
